Organism: Mus musculus
Source: CORUM 5.0

Subunits:
Hoxa9
Meis1
Pbx3

Complex: Hoxa9-Meis1-Pbx3 complex